Organism: Homo sapiens
Source: scConnect, family

Members (3):
- SLC22A1, SLC22A2, SLC22A3

Category: Organic cation transporters (OCT)